MNXR164836: reaction in the MetaNetX namespace

Reaction: (6E,11E,13S,15R,16R)-3-methylacetyl-5,13,15,16-tetrahydroxy-11-(2-methoxy-2-oxoethylidene)-8,8-dimethyl-9-oxoheptadec-2,6-dienoyl-[BryB polyketide synthase] (MNXM743753) = (3E,6E,11E,13S,15R,16R)-5,13,15,16-tetrahydroxy-3,11-di(2-methoxy-2-oxoethylidene)-8,8-dimethyl-9-oxoheptadec-2,6-dienoyl-[BryB polyketide synthase] (MNXM743880)
Mass and charge balanced.
Compounds:
- (6E,11E,13S,15R,16R)-3-methylacetyl-5,13,15,16-tetrahydroxy-11-(2-methoxy-2-oxoethylidene)-8,8-dimethyl-9-oxoheptadec-2,6-dienoyl-[BryB polyketide synthase] (MNXM743753; metacycM:3-MAc-Heptadec-2-dienoyl-BryB-PKS), C39H61N3O18PS*2, charge -1, SMILES [*]N[C@@H](COP(=O)([O-])OCC(C)(C)[C@@H](O)C(=O)NCCC(=O)NCCSC(=O)/C=C(\CC(=O)OC)C[C@H](O)/C=C/C(C)(C)C(=O)C/C(=C/C(=O)OC)C[C@H](O)C[C@@H](O)[C@@H](C)O)C([*])=O
- (3E,6E,11E,13S,15R,16R)-5,13,15,16-tetrahydroxy-3,11-di(2-methoxy-2-oxoethylidene)-8,8-dimethyl-9-oxoheptadec-2,6-dienoyl-[BryB polyketide synthase] (MNXM743880; metacycM:Dibranched-Heptadecenoyl-BryB-PKS), C39H61N3O18PS*2, charge -1, SMILES [*]N[C@@H](COP(=O)([O-])OCC(C)(C)[C@@H](O)C(=O)NCCC(=O)NCCSC(=O)C/C(=C/C(=O)OC)C[C@H](O)/C=C/C(C)(C)C(=O)C/C(=C/C(=O)OC)C[C@H](O)C[C@@H](O)[C@@H](C)O)C([*])=O
EC numbers: 5.3.3

The same reaction in each source database:
- MetaCyc RXN-20472: (6E,11E,13S,15R,16R)-3-methylacetyl-5,13,15,16-tetrahydroxy-11-(2-methoxy-2-oxoethylidene)-8,8-dimethyl-9-oxoheptadec-2,6-dienoyl-[BryB polyketide synthase] => (3E,6E,11E,13S,15R,16R)-5,13,15,16-tetrahydroxy-3,11-di(2-methoxy-2-oxoethylidene)-8,8-dimethyl-9-oxoheptadec-2,6-dienoyl-[BryB polyketide synthase]
